A human disease entry

[Genes]
* PNPO (pyridoxamine 5'-phosphate oxidase)

[Pathways]
* Vitamin B6 metabolism (hsa00750)

Name of this disease: Pyridoxamine-5'-phosphate oxidase (PNPO) deficiency
KEGG disease H01124
Category: Nervous system disease

Pyridoxamine-5'-phosphate oxidase (PNPO) deficiency is a rare autosomal recessive disorder that causes intractable seizures that are not responsive to anticonvulsant drugs and pyridoxine. Patients with this deficiency have very low concentrations of pyridoxal 5'-phosphate (PLP), leaving exogenous pyridoxal/PLP as the only source of the active cofactor. Clinically, this disease presents with neonatal epileptic encephalopathy with severe seizures which do not respond to anticonvulsant drugs or pyridoxine but shows a dramatic response to PLP. Pathogenic mutations in PNPO gene have been identified.

[Classification]
* Human diseases in ICD-11 classification > 05 Endocrine, nutritional or metabolic diseases > Metabolic disorders > Disorders of metabolite absorption or transport > 5C63  Disorders of vitamin or non-protein cofactor absorption or transport

[Cross-references]
* ICD-11: 5C63.Y
* MeSH: C566449
* OMIM: 610090

[References]
* Khayat M et al. PNPO deficiency: an under diagnosed inborn error of pyridoxine metabolism. Mol Genet Metab 94:431-4 (2008) doi:10.1016/j.ymgme.2008.04.008
* Ruiz A et al. A new fatal case of pyridox(am)ine 5'-phosphate oxidase (PNPO) deficiency. Mol Genet Metab 93:216-8 (2008) doi:10.1016/j.ymgme.2007.10.003
